Class: enzyme

Ligands:
SCH51866 (inhibitor, inhibition; pIC50 5.8; human; PMID 9624146)
zaprinast (inhibitor, inhibition; pIC50 4.5; human; PMID 9624146)

Target: phosphodiesterase 9A
Family: Phosphodiesterases, 3',5'-cyclic nucleotide (PDEs)
Genes: human PDE9A; mouse Pde9a; rat Pde9a